A drug

Properties
Formula: C7H5BiO6
Exact mass: 393.989
Mol weight: 394.0914

Efficacy
Antidiarrheal, Astringent

This drug is Bismuth subgallate (JP18/USP).
KEGG drug D01398
Also called: Dermatol (TN)

Classification
Therapeutic category of drugs in Japan > 2  Agents affecting individual organs > 23  Digestive organ agents > 231  Antidiarrheals, intestinal regulators > 2315  Bismuth salts
Therapeutic category of drugs in Japan > 2  Agents affecting individual organs > 26  Epidermides > 264  Analgesics, anti-itchings, astringents, anti-inflammatory agents > 2649  Others
Classification of Japanese OTC drugs > Agents for digestive organs > 16 Antidiarrheals
Risk category of Japanese OTC drugs > Second-class OTC drugs > Inorganic and organic chemicals > Bismuth subgallate
Risk category of Japanese OTC drugs > Third-class OTC drugs > Inorganic and organic chemicals > Bismuth subgallate
Drugs listed in the Japanese Pharmacopoeia > Chemicals

Comment
Therapeutic category: 2315 2649
Product: D01398<JP>
Product (mixture): D07742<JP>

Cross-references
CAS: 99-26-3
PubChem: 7848461
ChEBI: 31292
NIKKAJI: J11.617C
